D-glucarate degradation in Pseudarthrobacter chlorophenolicus (strain ATCC 700700 / DSM 12829 / CIP 107037 / JCM 12360 / KCTC 9906 / NCIMB 13794 / A6) (Arthrobacter chlorophenolicus)

Class: Carbohydrate acid metabolism

Sub-pathway: 2,5-dioxopentanoate from D-glucarate
Step 2 of 2: Probable 5-dehydro-4-deoxyglucarate dehydratase, gene Achl_0351, UniProt B8H9W6, EC 4.2.1.41
  5-dehydro-4-deoxy-D-glucarate + H(+) = 2,5-dioxopentanoate + CO2 + H2O [RHEA:24608]
  Evidence for the pathway: by sequence model
